L-tryptophan biosynthesis in Shewanella sp. (strain W3-18-1)

Class: Amino-acid biosynthesis

Sub-pathway: L-tryptophan from chorismate
Step 2 of 5: Anthranilate phosphoribosyltransferase, gene trpD (Sputw3181_1603), UniProt A1RIE5, EC 2.4.2.18
  N-(5-phospho-beta-D-ribosyl)anthranilate + diphosphate = 5-phospho-alpha-D-ribose 1-diphosphate + anthranilate [RHEA:11768]
  Cofactors: Mg(2+)
  Function: Catalyzes the transfer of the phosphoribosyl group of 5-phosphorylribose-1-pyrophosphate (PRPP) to anthranilate to yield N-(5'-phosphoribosyl)-anthranilate (PRA).
  Evidence for the pathway: by sequence model
Step 5 of 5: Tryptophan synthase beta chain, gene trpB (Sputw3181_1601), UniProt A1RIE3, EC 4.2.1.20
  (1S,2R)-1-C-(indol-3-yl)glycerol 3-phosphate + L-serine = D-glyceraldehyde 3-phosphate + L-tryptophan + H2O [RHEA:10532]
  Cofactors: pyridoxal 5'-phosphate
  Function: The beta subunit is responsible for the synthesis of L-tryptophan from indole and L-serine.
  Evidence for the pathway: by sequence model
